# Beta-adrenergic receptor kinase 1 (gene ADRBK1, UniProt P25098, HMDBP01262, locus 11q13.1); also called Beta-ARK-1, G-protein coupled receptor kinase 2

Organism: Homo sapiens
Type: enzyme
EC: 2.7.11.16, 2.7.11.15
General function: Involved in protein serine/threonine kinase activity
Specific function: Specifically phosphorylates the agonist-occupied form of the beta-adrenergic and closely related receptors, probably inducing a desensitization of them. Key regulator of LPAR1 signaling. Competes with RALA for binding to LPAR1 thus affecting the signaling properties of the receptor. Desensitizes LPAR1 and LPAR2 in a phosphorylation-independent manner
Domains: PH (PF00169), Pkinase (PF00069), RGS (PF00615)

## Associated metabolites
Adenosine triphosphate; Zinc; ADP

## Gene Ontology
Function: catalytic activity; g-protein coupled receptor kinase activity; protein serine/threonine kinase activity; protein kinase activity; signal transducer activity; molecular transducer activity; atp binding; adenyl nucleotide binding; binding; transferase activity; transferase activity, transferring phosphorus-containing groups; kinase activity; nucleoside binding; purine nucleoside binding; adenyl ribonucleotide binding
Process: regulation of cellular process; signal transduction; phosphorus metabolic process; phosphate metabolic process; phosphorylation; cellular metabolic process; protein amino acid phosphorylation; regulation of biological process; biological regulation; metabolic process

## References
PMID 15489334, PMID 19369195, PMID 18088087, PMID 19413330, PMID 17344846, PMID 2037065, PMID 1339451, PMID 8195124, PMID 9501202, PMID 10085131, PMID 19306925, PMID 9446593